Organism: Pseudomonas fluorescens (strain SBW25)

Member: tRNA-cytidine(32) 2-sulfurtransferase, gene ttcA (PFLU_3786), UniProt C3JY43, EC 2.8.1.-
  cytidine(32) in tRNA + S-sulfanyl-L-cysteinyl-[cysteine desulfurase] + AH2 + ATP => 2-thiocytidine(32) in tRNA + L-cysteinyl-[cysteine desulfurase] + A + AMP + diphosphate + H(+) [RHEA:57048]
  Cofactors: Mg(2+), [4Fe-4S] cluster
  Location: Cytoplasm
  Evidence for the pathway: by sequence model

Pathway: tRNA modification in Pseudomonas fluorescens (strain SBW25).
